Pathway figure: Schematic pathway for the synthesis of biarsenical probes built on the fluorescein platform
Paper: Probing the target-specific inhibition of sensitized protein tyrosine phosphatases with biarsenical probes. Adam Pomorski, et al. Org Biomol Chem. ;13(5):1395-1403. PMC4303503, F3

Caption: Schematic pathway for the synthesis of biarsenical probes built on the fluorescein platform. Stages include the synthesis of parent the fluorophore, its subsequent mercurization, transmetalation with AsCl3, and final capping with EDT. It should be noted that first reaction results in forming of two isomers, where Z is located at position 5 or 6 in the product. Since the probes used in this study are single isomers the Z was placed at position 5.
